rno-miR-376c-3p
Rattus norvegicus, miRTarBase

Content: experimentally tested microRNA to target interactions; genes are those of the organism named

Repressed targets with strong evidence (2):
- Gabra1 (gamma-aminobutyric acid type A receptor subunit alpha 1): Luciferase reporter assay, Western blotting, Immunoprecipitaion (IP), Immunofluorescence, qRT-PCR, In situ hybridization; PMID 32579917
- Gabrg2 (gamma-aminobutyric acid type A receptor subunit gamma 2): Luciferase reporter assay, Western blotting, Immunoprecipitaion (IP), Immunofluorescence, qRT-PCR, In situ hybridization; PMID 32579917
